# ankyrin repeat and SOCS box protein 16
KEGG ortholog K10338
Symbol: ASB16

Functional classification
- KEGG Orthology (KO) > Brite Hierarchies > Protein families: genetic information processing > Ubiquitin system
- Ubiquitin system > Ubiquitin ligases (E3) > Multi subunit Ring-finger type E3 > Cul5 complex > Target recognizing subunit

Genes in model organisms
- Homo sapiens (human): ASB16
- Mus musculus (house mouse): Asb16
- Rattus norvegicus (rat): Asb16
- Danio rerio (zebrafish): asb16

References
- Kohroki J et al. ASB proteins interact with Cullin5 and Rbx2 to form E3 ubiquitin ligase complexes. FEBS Lett 579:6796-802 (2005) doi:10.1016/j.febslet.2005.11.016
